bisphenol S
Chironomus riparius, Comparative Toxicogenomics Database, MeSH C543008

Bisphenol S results in increased expression of mRNA:
- CYP18A1, ECR, ERR, GSTD3, HSP70 (PMID 29466445)

Bisphenol S results in decreased expression of mRNA:
- RPL4 (PMID 29466445)
